Pathway figure: Structure of known NulOs
Paper: Sequence analysis of nonulosonic acid biosynthetic gene clusters in Vibrionaceae and Moritella viscosa. Marie-Josée Haglund Halsør, et al. Sci Rep. 2020;10:11995. PMC7371886, F1

Caption: Structure of known NulOs. The common, nine-carbon backbone of NulOs is represented with white bonds, and the carbons are numbered. The absolute configuration of each isomer is indicated in either gray or green depending on the concerned chiral centers, which are marked by disks of the corresponding color. (a) The three main NulOs families, according to their synthesis pathways, and the newly identified fusaminic acid (Fus). Neuraminic acid (Neu) is represented carrying an N-acetyl group in C5 (Neu5Ac), since it is the most commonly found species. Legionaminic (Leg), pseudaminic (Pse) and Fus carry N-linked groups in C5 and C7, which were omitted for clarity leaving only the nitrogen atom. (b) Isomers from the legionaminic acid synthesis pathway presenting different absolute configurations. As for Leg, N-linked groups carried at the C5 and C7 positions are represented by the nitrogen atom only. The orange background serves to highlight the common synthesis pathway of Leg isomers.Figure taken from.
